shikimate dehydrogenase (NADP(+))
Rhea reaction RHEA:17737 (part 2 of 2)

- Methanocaldococcus jannaschii (strain ATCC 43067 / DSM 2661 / JAL-1 / JCM 10045 / NBRC 100440) (Methanococcus jannaschii): aroE, Shikimate dehydrogenase (NADP(+)) (Q58484; by sequence model)
- Methanocella arvoryzae (strain DSM 22066 / NBRC 105507 / MRE50): aroE, Shikimate dehydrogenase (NADP(+)) (Q0W4U3; by sequence model)
- Methanococcoides burtonii (strain DSM 6242 / NBRC 107633 / OCM 468 / ACE-M): aroE, Shikimate dehydrogenase (NADP(+)) (Q12UJ9; by sequence model)
- Methanococcus aeolicus (strain ATCC BAA-1280 / DSM 17508 / OCM 812 / Nankai-3): aroE, Shikimate dehydrogenase (NADP(+)) (A6UU64; by sequence model)
- Methanococcus maripaludis (strain C6 / ATCC BAA-1332): aroE, Shikimate dehydrogenase (NADP(+)) (A9AB08; by sequence model)
- Methanococcus maripaludis (strain C7 / ATCC BAA-1331): aroE, Shikimate dehydrogenase (NADP(+)) (A6VFM7; by sequence model)
- Methanococcus maripaludis (strain DSM 14266 / JCM 13030 / NBRC 101832 / S2 / LL): aroE, Shikimate dehydrogenase (NADP(+)) (Q6LYQ2; by sequence model)
- Methanococcus vannielii (strain ATCC 35089 / DSM 1224 / JCM 13029 / OCM 148 / SB): aroE, Shikimate dehydrogenase (NADP(+)) (A6UNU0; by sequence model)
- Methanopyrus kandleri (strain AV19 / DSM 6324 / JCM 9639 / NBRC 100938): aroE, Shikimate dehydrogenase (NADP(+)) (Q8TZ24; by sequence model)
- Methanosarcina acetivorans (strain ATCC 35395 / DSM 2834 / JCM 12185 / C2A): aroE, Shikimate dehydrogenase (NADP(+)) (Q8THC3; by sequence model)
- Methanosarcina barkeri (strain Fusaro / DSM 804): aroE, Shikimate dehydrogenase (NADP(+)) (Q46DZ6; by sequence model)
- Methanosarcina mazei (strain ATCC BAA-159 / DSM 3647 / Goe1 / Go1 / JCM 11833 / OCM 88) (Methanosarcina frisia): aroE, Shikimate dehydrogenase (NADP(+)) (Q8PXE6; by sequence model)
- Methanosphaera stadtmanae (strain ATCC 43021 / DSM 3091 / JCM 11832 / MCB-3): aroE, Shikimate dehydrogenase (NADP(+)) (Q2NGK8; by sequence model)
- Methanothermobacter thermautotrophicus (strain ATCC 29096 / DSM 1053 / JCM 10044 / NBRC 100330 / Delta H) (Methanobacterium thermoautotrophicum): aroE, Shikimate dehydrogenase (NADP(+)) (O26344; by sequence model)
- Methanothrix thermoacetophila (strain DSM 6194 / JCM 14653 / NBRC 101360 / PT) (Methanosaeta thermophila): aroE, Shikimate dehydrogenase (NADP(+)) (A0B999; by sequence model)
- Methylibium petroleiphilum (strain ATCC BAA-1232 / LMG 22953 / PM1): aroE, Shikimate dehydrogenase (NADP(+)) (A2SKR5; by sequence model)
- Methylobacillus flagellatus (strain ATCC 51484 / DSM 6875 / VKM B-1610 / KT): aroE, Shikimate dehydrogenase (NADP(+)) (Q1GYH7; by sequence model)
- Methylobacterium radiotolerans (strain ATCC 27329 / DSM 1819 / JCM 2831 / NBRC 15690 / NCIMB 10815 / 0-1): aroE, Shikimate dehydrogenase (NADP(+)) (B1M3B2; by sequence model)
- Methylocella silvestris (strain DSM 15510 / CIP 108128 / LMG 27833 / NCIMB 13906 / BL2): aroE, Shikimate dehydrogenase (NADP(+)) (B8EM72; by sequence model)
- Methylococcus capsulatus (strain ATCC 33009 / NCIMB 11132 / Bath): aroE, Shikimate dehydrogenase (NADP(+)) (Q603L1; by sequence model)
- Microcystis aeruginosa (strain NIES-843 / IAM M-2473): aroE, Shikimate dehydrogenase (NADP(+)) (B0JPM6; by sequence model)
- Moorella thermoacetica (strain ATCC 39073 / JCM 9320): aroE, Shikimate dehydrogenase (NADP(+)) (Q2RI72; by sequence model)
- Mycosarcoma maydis (Corn smut fungus) (Ustilago maydis): UMAG_03607, Pentafunctional AROM polypeptide (Q4P8F6; by sequence model)
- Natronomonas pharaonis (strain ATCC 35678 / DSM 2160 / CIP 103997 / JCM 8858 / NBRC 14720 / NCIMB 2260 / Gabara) (Halobacterium pharaonis): aroE, Shikimate dehydrogenase (NADP(+)) (Q3ITN9; by sequence model)
- Neisseria cinerea: aroE, Shikimate dehydrogenase (NADP(+)) (P95337; by sequence model)
- Neisseria flavescens: aroE, Shikimate dehydrogenase (NADP(+)) (P95340; by sequence model)
- Neisseria gonorrhoeae: aroE, Shikimate dehydrogenase (NADP(+)) (P95361; by sequence model)
- Neisseria gonorrhoeae (strain ATCC 700825 / FA 1090): aroE, Shikimate dehydrogenase (NADP(+)) (Q5F6F7; by sequence model)
- Neisseria lactamica: aroE, Shikimate dehydrogenase (NADP(+)) (P95368; by sequence model)
- Neisseria meningitidis serogroup A / serotype 4A (strain DSM 15465 / Z2491): aroE, Shikimate dehydrogenase (NADP(+)) (P56991; by sequence model)
- Neisseria meningitidis serogroup B (strain ATCC BAA-335 / MC58): aroE, Shikimate dehydrogenase (NADP(+)) (P56992; by sequence model)
- Neisseria meningitidis serogroup C (strain 053442): aroE, Shikimate dehydrogenase (NADP(+)) (A9M2N2; by sequence model)
- Neisseria meningitidis serogroup C / serotype 2a (strain ATCC 700532 / DSM 15464 / FAM18): aroE, Shikimate dehydrogenase (NADP(+)) (A1KVS6; by sequence model)
- Neisseria mucosa: aroE, Shikimate dehydrogenase (NADP(+)) (P95389; by sequence model)
- Neisseria pharyngis: aroE, Shikimate dehydrogenase (NADP(+)) (P95400; by sequence model)
- Neisseria polysaccharea: aroE, Shikimate dehydrogenase (NADP(+)) (P95399; by sequence model)
- Neurospora crassa (strain ATCC 24698 / 74-OR23-1A / CBS 708.71 / DSM 1257 / FGSC 987): aro-1, Pentafunctional AROM polypeptide (Q8X071; by sequence model)
- Nitrobacter hamburgensis (strain DSM 10229 / NCIMB 13809 / X14): aroE, Shikimate dehydrogenase (NADP(+)) (Q1QP91; by sequence model)
- Nitrobacter winogradskyi (strain ATCC 25391 / DSM 10237 / CIP 104748 / NCIMB 11846 / Nb-255): aroE, Shikimate dehydrogenase (NADP(+)) (Q3SNB4; by sequence model)
- Nitrosococcus oceani (strain ATCC 19707 / BCRC 17464 / JCM 30415 / NCIMB 11848 / C-107): aroE, Shikimate dehydrogenase (NADP(+)) (Q3J818; by sequence model)
- Nitrosomonas europaea (strain ATCC 19718 / CIP 103999 / KCTC 2705 / NBRC 14298): aroE, Shikimate dehydrogenase (NADP(+)) (Q82U74; by sequence model)
- Nitrosomonas eutropha (strain DSM 101675 / C91 / Nm57): aroE, Shikimate dehydrogenase (NADP(+)) (Q0AIP9; by sequence model)
- Nitrosopumilus maritimus (strain SCM1): aroE, Shikimate dehydrogenase (NADP(+)) (A9A233; by sequence model)
- Nitrosospira multiformis (strain ATCC 25196 / NCIMB 11849 / C 71): aroE, Shikimate dehydrogenase (NADP(+)) (Q2YBM5; by sequence model)
- Nostoc sp. (strain PCC 7120 / SAG 25.82 / UTEX 2576): aroE, Shikimate dehydrogenase (NADP(+)) (Q8YVC1; by sequence model)
- Oceanobacillus iheyensis (strain DSM 14371 / CIP 107618 / JCM 11309 / KCTC 3954 / HTE831): aroE, Shikimate dehydrogenase (NADP(+)) (Q8EPU9; by sequence model)
- Oleidesulfovibrio alaskensis (strain ATCC BAA-1058 / DSM 17464 / G20) (Desulfovibrio alaskensis): aroE, Shikimate dehydrogenase (NADP(+)) (Q30VD9; by sequence model)
- Paracidovorax citrulli (strain AAC00-1) (Acidovorax citrulli): aroE, Shikimate dehydrogenase (NADP(+)) (A1TKF1; by sequence model)
- Paracoccidioides brasiliensis (strain Pb03): PABG_02447, Pentafunctional AROM polypeptide (C0S433; by sequence model)
- Paracoccidioides brasiliensis (strain Pb18): PADG_00875, Pentafunctional AROM polypeptide (C1FYJ9; by sequence model)
- Paracoccidioides lutzii (strain ATCC MYA-826 / Pb01) (Paracoccidioides brasiliensis): PAAG_07102, Pentafunctional AROM polypeptide (C1H8L1; by sequence model)
- Paracoccus denitrificans (strain Pd 1222): aroE, Shikimate dehydrogenase (NADP(+)) (A1B5V3; by sequence model)
- Paramagnetospirillum magneticum (strain ATCC 700264 / AMB-1) (Magnetospirillum magneticum): aroE, Shikimate dehydrogenase (NADP(+)) (Q2VYH4; by sequence model)
- Parastagonospora nodorum (strain SN15 / ATCC MYA-4574 / FGSC 10173) (Glume blotch fungus) (Phaeosphaeria nodorum): SNOG_01444, Pentafunctional AROM polypeptide (Q0V3H0; by sequence model)
- Parvibaculum lavamentivorans (strain DS-1 / DSM 13023 / NCIMB 13966): aroE, Shikimate dehydrogenase (NADP(+)) (A7HSJ1; by sequence model)
- Pasteurella multocida (strain Pm70): aroE, Shikimate dehydrogenase (NADP(+)) (P57932; by sequence model)
- Pectobacterium atrosepticum (strain SCRI 1043 / ATCC BAA-672) (Erwinia carotovora subsp. atroseptica): aroE, Shikimate dehydrogenase (NADP(+)) (Q6D006; by sequence model)
- Pectobacterium carotovorum subsp. carotovorum (strain PC1): aroE, Shikimate dehydrogenase (NADP(+)) (C6DFR0; by sequence model)
- Pelagibacter ubique (strain HTCC1062): aroE, Shikimate dehydrogenase (NADP(+)) (Q4FNS5; by sequence model)
- Pelobacter propionicus (strain DSM 2379 / NBRC 103807 / OttBd1): aroE, Shikimate dehydrogenase (NADP(+)) (A1ARJ6; by sequence model)
- Pelodictyon phaeoclathratiforme (strain DSM 5477 / BU-1): aroE, Shikimate dehydrogenase (NADP(+)) (B4SD14; by sequence model)
- Penicillium rubens (strain ATCC 28089 / DSM 1075 / NRRL 1951 / Wisconsin 54-1255) (Penicillium chrysogenum): aroM, Pentafunctional AROM polypeptide (B6HAA7; by sequence model)
- Phenylobacterium zucineum (strain HLK1): aroE, Shikimate dehydrogenase (NADP(+)) (B4RBF7; by sequence model)
- Photobacterium profundum (strain SS9): aroE, Shikimate dehydrogenase (NADP(+)) (Q6LLK1; by sequence model)
- Photorhabdus laumondii subsp. laumondii (strain DSM 15139 / CIP 105565 / TT01) (Photorhabdus luminescens subsp. laumondii): aroE, Shikimate dehydrogenase (NADP(+)) (Q7MYI6; by sequence model)
- Pneumocystis carinii: arom, Pentafunctional AROM polypeptide (Q12659; by sequence model)
- Podospora anserina (strain S / ATCC MYA-4624 / DSM 980 / FGSC 10383) (Pleurage anserina): Pa_6_5280, Pentafunctional AROM polypeptide (B2B223; by sequence model)
- Prochlorococcus marinus (strain AS9601): aroE, Shikimate dehydrogenase (NADP(+)) (A2BTT7; by sequence model)
- Prochlorococcus marinus (strain MIT 9215): aroE, Shikimate dehydrogenase (NADP(+)) (A8G7L0; by sequence model)
- Prochlorococcus marinus (strain MIT 9301): aroE, Shikimate dehydrogenase (NADP(+)) (A3PFJ4; by sequence model)
- Prochlorococcus marinus (strain MIT 9312): aroE, Shikimate dehydrogenase (NADP(+)) (Q317T6; by sequence model)
- Prochlorococcus marinus (strain MIT 9515): aroE, Shikimate dehydrogenase (NADP(+)) (A2BZ92; by sequence model)
- Prochlorococcus marinus subsp. pastoris (strain CCMP1986 / NIES-2087 / MED4): aroE, Shikimate dehydrogenase (NADP(+)) (Q7UZG2; by sequence model)
- Prosthecochloris aestuarii (strain DSM 271 / SK 413): aroE, Shikimate dehydrogenase (NADP(+)) (B4S9K2; by sequence model)
- Proteus mirabilis (strain HI4320): aroE, Shikimate dehydrogenase (NADP(+)) (B4F1M1; by sequence model)
- Pseudarthrobacter chlorophenolicus (strain ATCC 700700 / DSM 12829 / CIP 107037 / JCM 12360 / KCTC 9906 / NCIMB 13794 / A6) (Arthrobacter chlorophenolicus): aroE, Shikimate dehydrogenase (NADP(+)) (B8H806; by sequence model)
- Pseudoalteromonas atlantica (strain T6c / ATCC BAA-1087): aroE, Shikimate dehydrogenase (NADP(+)) (Q15ZX4; by sequence model)
- Pseudoalteromonas translucida (strain TAC 125): aroE, Shikimate dehydrogenase (NADP(+)) (Q3IDI6; by sequence model)
- Pseudomonas aeruginosa (strain ATCC 15692 / DSM 22644 / CIP 104116 / JCM 14847 / LMG 12228 / 1C / PRS 101 / PAO1): aroE, Shikimate dehydrogenase (NADP(+)) (P43904; by sequence model)
- Pseudomonas paraeruginosa (strain DSM 24068 / PA7) (Pseudomonas aeruginosa (strain PA7)): aroE, Shikimate dehydrogenase (NADP(+)) (A6UX87; by sequence model)
- Psychrobacter arcticus (strain DSM 17307 / VKM B-2377 / 273-4): aroE, Shikimate dehydrogenase (NADP(+)) (Q4FVE5; by sequence model)
- Psychrobacter cryohalolentis (strain ATCC BAA-1226 / DSM 17306 / VKM B-2378 / K5): aroE, Shikimate dehydrogenase (NADP(+)) (Q1QEG9; by sequence model)
- Psychromonas ingrahamii (strain DSM 17664 / CCUG 51855 / 37): aroE, Shikimate dehydrogenase (NADP(+)) (A1SR30; by sequence model)
- Pyricularia oryzae (strain 70-15 / ATCC MYA-4617 / FGSC 8958) (Rice blast fungus) (Magnaporthe oryzae): MGG_01128, Pentafunctional AROM polypeptide (A4RD09; by sequence model)
- Pyrobaculum aerophilum (strain ATCC 51768 / DSM 7523 / JCM 9630 / CIP 104966 / NBRC 100827 / IM2): aroE, Shikimate dehydrogenase (NADP(+)) (Q8ZW89; by sequence model)
- Pyrobaculum islandicum (strain DSM 4184 / JCM 9189 / GEO3): aroE, Shikimate dehydrogenase (NADP(+)) (A1RVD2; by sequence model)
- Pyrobaculum neutrophilum (strain DSM 2338 / JCM 9278 / NBRC 100436 / V24Sta) (Thermoproteus neutrophilus): aroE, Shikimate dehydrogenase (NADP(+)) (B1YD57; by sequence model)
- Pyrococcus abyssi (strain GE5 / Orsay): aroE, Shikimate dehydrogenase (NADP(+)) (Q9V1H7; by sequence model)
- Pyrococcus furiosus (strain ATCC 43587 / DSM 3638 / JCM 8422 / Vc1): aroE, Shikimate dehydrogenase (NADP(+)) (Q8U0A6; by sequence model)
- Rhizobium etli (strain ATCC 51251 / DSM 11541 / JCM 21823 / NBRC 15573 / CFN 42): aroE, Shikimate dehydrogenase (NADP(+)) (Q2KE99; by sequence model)
- Rhizobium etli (strain CIAT 652): aroE, Shikimate dehydrogenase (NADP(+)) (B3PVT4; by sequence model)
- Rhizobium meliloti (strain 1021) (Ensifer meliloti) (Sinorhizobium meliloti): aroE, Shikimate dehydrogenase (NADP(+)) (Q92TF0; by sequence model)
- Rhizobium rhizogenes (strain K84 / ATCC BAA-868) (Agrobacterium radiobacter): aroE, Shikimate dehydrogenase (NADP(+)) (B9JG24; by sequence model)
- Rhodopseudomonas palustris (strain ATCC BAA-98 / CGA009): aroE, Shikimate dehydrogenase (NADP(+)) (Q6N1S9; by sequence model)
- Rhodopseudomonas palustris (strain BisB18): aroE, Shikimate dehydrogenase (NADP(+)) (Q20YZ3; by sequence model)
- Rhodopseudomonas palustris (strain BisB5): aroE, Shikimate dehydrogenase (NADP(+)) (Q131U9; by sequence model)
- Rhodopseudomonas palustris (strain HaA2): aroE, Shikimate dehydrogenase (NADP(+)) (Q2J0J8; by sequence model)
- Rhodopseudomonas palustris (strain TIE-1): aroE, Shikimate dehydrogenase (NADP(+)) (B3Q7T8; by sequence model)
- Rhodospirillum rubrum (strain ATCC 11170 / ATH 1.1.1 / DSM 467 / LMG 4362 / NCIMB 8255 / S1): aroE, Shikimate dehydrogenase (NADP(+)) (Q2RN88; by sequence model)
- Roseobacter denitrificans (strain ATCC 33942 / OCh 114) (Erythrobacter sp. (strain OCh 114)) (Roseobacter denitrificans): aroE, Shikimate dehydrogenase (NADP(+)) (Q16CZ0; by sequence model)
- Rubrobacter xylanophilus (strain DSM 9941 / JCM 11954 / NBRC 16129 / PRD-1): aroE, Shikimate dehydrogenase (NADP(+)) (Q1AWA3; by sequence model)
- Ruegeria sp. (strain TM1040) (Silicibacter sp.): aroE, Shikimate dehydrogenase (NADP(+)) (Q1GCM4; by sequence model)
- Ruthia magnifica subsp. Calyptogena magnifica: aroE, Shikimate dehydrogenase (NADP(+)) (A1AW87; by sequence model)
- Saccharolobus islandicus (strain L.S.2.15 / Lassen #1) (Sulfolobus islandicus): aroE, Shikimate dehydrogenase (NADP(+)) (C3MRB8; by sequence model)
- Saccharolobus islandicus (strain M.14.25 / Kamchatka #1) (Sulfolobus islandicus): aroE, Shikimate dehydrogenase (NADP(+)) (C3MXK7; by sequence model)
- Saccharolobus islandicus (strain M.16.27) (Sulfolobus islandicus): aroE, Shikimate dehydrogenase (NADP(+)) (C3MZF3; by sequence model)
- Saccharolobus islandicus (strain M.16.4 / Kamchatka #3) (Sulfolobus islandicus): aroE, Shikimate dehydrogenase (NADP(+)) (C4KIN3; by sequence model)
- Saccharolobus islandicus (strain Y.G.57.14 / Yellowstone #1) (Sulfolobus islandicus): aroE, Shikimate dehydrogenase (NADP(+)) (C3N7H5; by sequence model)
- Saccharolobus islandicus (strain Y.N.15.51 / Yellowstone #2) (Sulfolobus islandicus): aroE, Shikimate dehydrogenase (NADP(+)) (C3NG01; by sequence model)
- Saccharolobus solfataricus (strain ATCC 35092 / DSM 1617 / JCM 11322 / P2) (Sulfolobus solfataricus): aroE, Shikimate dehydrogenase (NADP(+)) (Q980I8; by sequence model)
- Saccharomyces cerevisiae (strain ATCC 204508 / S288c) (Baker's yeast): ARO1, Pentafunctional AROM polypeptide (P08566; by sequence model)
- Saccharomyces cerevisiae (strain JAY291) (Baker's yeast): ARO1, Pentafunctional AROM polypeptide (C7GIN5; by sequence model)
- Saccharomyces cerevisiae (strain Lalvin EC1118 / Prise de mousse) (Baker's yeast): ARO1, Pentafunctional AROM polypeptide (C8Z543; by sequence model)
- Saccharomyces cerevisiae (strain RM11-1a) (Baker's yeast): ARO1, Pentafunctional AROM polypeptide (B3LGE9; by sequence model)
- Saccharomyces cerevisiae (strain YJM789) (Baker's yeast): ARO1, Pentafunctional AROM polypeptide (A6ZY89; by sequence model)
- Saccharophagus degradans (strain 2-40 / ATCC 43961 / DSM 17024): aroE, Shikimate dehydrogenase (NADP(+)) (Q21PT9; by sequence model)
- Salinibacter ruber (strain DSM 13855 / M31): aroE, Shikimate dehydrogenase (NADP(+)) (Q2S0A0; by sequence model)
- Salmonella agona (strain SL483): ydiB, Quinate/shikimate dehydrogenase (B5F7D6; by sequence model)
- Salmonella choleraesuis (strain SC-B67): aroE, Shikimate dehydrogenase (NADP(+)) (Q57J69; by sequence model); ydiB, Quinate/shikimate dehydrogenase (Q57PS7; by sequence model)
- Salmonella dublin (strain CT_02021853): aroE, Shikimate dehydrogenase (NADP(+)) (B5FIX4; by sequence model); ydiB, Quinate/shikimate dehydrogenase (B5FJ81; by sequence model)
- Salmonella enteritidis PT4 (strain P125109): ydiB, Quinate/shikimate dehydrogenase (B5QVU2; by sequence model); aroE, Shikimate dehydrogenase (NADP(+)) (B5R1D8; by sequence model)
- Salmonella gallinarum (strain 287/91 / NCTC 13346): aroE, Shikimate dehydrogenase (NADP(+)) (B5R7P7; by sequence model); ydiB, Quinate/shikimate dehydrogenase (B5RAU7; by sequence model)
- Salmonella heidelberg (strain SL476): ydiB, Quinate/shikimate dehydrogenase (B4TGJ7; by sequence model); aroE, Shikimate dehydrogenase (NADP(+)) (B4TJX2; by sequence model)
- Salmonella newport (strain SL254): ydiB, Quinate/shikimate dehydrogenase (B4T4Q4; by sequence model)
- Salmonella paratyphi A (strain AKU_12601): aroE, Shikimate dehydrogenase (NADP(+)) (B5BGU8; by sequence model)
- Salmonella paratyphi A (strain ATCC 9150 / SARB42): aroE, Shikimate dehydrogenase (NADP(+)) (Q5PIS9; by sequence model)
- Salmonella paratyphi B (strain ATCC BAA-1250 / SPB7): ydiB, Quinate/shikimate dehydrogenase (A9N158; by sequence model)
- Salmonella schwarzengrund (strain CVM19633): ydiB, Quinate/shikimate dehydrogenase (B4TUS3; by sequence model); aroE, Shikimate dehydrogenase (NADP(+)) (B4TXA5; by sequence model)
- Salmonella typhi: aroE, Shikimate dehydrogenase (NADP(+)) (Q8Z1W5; by sequence model)
- Salmonella typhimurium (strain LT2 / SGSC1412 / ATCC 700720): aroE, Shikimate dehydrogenase (NADP(+)) (Q8ZLN1; by sequence model); ydiB, Quinate/shikimate dehydrogenase (Q8ZPR4; by sequence model)
- Scheffersomyces stipitis (strain ATCC 58785 / CBS 6054 / NBRC 10063 / NRRL Y-11545) (Yeast) (Pichia stipitis): ARO1, Pentafunctional AROM polypeptide (A3LSZ2; by sequence model)
- Schizosaccharomyces japonicus (strain yFS275 / FY16936) (Fission yeast): aro1, Pentafunctional AROM polypeptide (B6JVD0; by sequence model)
- Schizosaccharomyces pombe (strain 972 / ATCC 24843) (Fission yeast): aro1, Pentafunctional AROM polypeptide (Q9P7R0; by sequence model)
- Sclerotinia sclerotiorum (White mold) (Whetzelinia sclerotiorum): Pentafunctional AROM polypeptide (Q5XNP0; by sequence model)
- Sclerotinia sclerotiorum (strain ATCC 18683 / 1980 / Ss-1) (White mold) (Whetzelinia sclerotiorum): SS1G_13550, Pentafunctional AROM polypeptide (A7F7H0; by sequence model)
- Serratia proteamaculans (strain 568): aroE, Shikimate dehydrogenase (NADP(+)) (A8GKG0; by sequence model)
- Shewanella amazonensis (strain ATCC BAA-1098 / SB2B): aroE, Shikimate dehydrogenase (NADP(+)) (A1S1K8; by sequence model)
- Shewanella baltica (strain OS155 / ATCC BAA-1091): aroE, Shikimate dehydrogenase (NADP(+)) (A3CYL3; by sequence model)
- Shewanella baltica (strain OS185): aroE, Shikimate dehydrogenase (NADP(+)) (A6WHB9; by sequence model)
- Shewanella baltica (strain OS195): aroE, Shikimate dehydrogenase (NADP(+)) (A9KUB0; by sequence model)
- Shewanella baltica (strain OS223): aroE, Shikimate dehydrogenase (NADP(+)) (B8E3K9; by sequence model)
- Shewanella denitrificans (strain OS217 / ATCC BAA-1090 / DSM 15013): aroE, Shikimate dehydrogenase (NADP(+)) (Q12T95; by sequence model)
- Shewanella frigidimarina (strain NCIMB 400): aroE, Shikimate dehydrogenase (NADP(+)) (Q08A18; by sequence model)
- Shewanella halifaxensis (strain HAW-EB4): aroE, Shikimate dehydrogenase (NADP(+)) (B0TLD8; by sequence model)
- Shewanella oneidensis (strain ATCC 700550 / JCM 31522 / CIP 106686 / LMG 19005 / NCIMB 14063 / MR-1): aroE, Shikimate dehydrogenase (NADP(+)) (Q8EKQ0; by sequence model)
- Shewanella pealeana (strain ATCC 700345 / ANG-SQ1): aroE, Shikimate dehydrogenase (NADP(+)) (A8GYI2; by sequence model)
- Shewanella putrefaciens (strain CN-32 / ATCC BAA-453): aroE, Shikimate dehydrogenase (NADP(+)) (A4Y1D5; by sequence model)
- Shewanella sp. (strain ANA-3): aroE, Shikimate dehydrogenase (NADP(+)) (A0KR69; by sequence model)
- Shewanella sp. (strain MR-4): aroE, Shikimate dehydrogenase (NADP(+)) (Q0HP98; by sequence model)
- Shewanella sp. (strain MR-7): aroE, Shikimate dehydrogenase (NADP(+)) (Q0I0R4; by sequence model)
- Shewanella sp. (strain W3-18-1): aroE, Shikimate dehydrogenase (NADP(+)) (A1RDZ0; by sequence model)
- Shewanella woodyi (strain ATCC 51908 / MS32): aroE, Shikimate dehydrogenase (NADP(+)) (B1KD01; by sequence model)
- Shigella boydii serotype 18 (strain CDC 3083-94 / BS512): ydiB, Quinate/shikimate dehydrogenase (B2U2J6; by sequence model); aroE, Shikimate dehydrogenase (NADP(+)) (B2U2P9; by sequence model)
- Shigella boydii serotype 4 (strain Sb227): ydiB, Quinate/shikimate dehydrogenase (P0C2L9; by sequence model); aroE, Shikimate dehydrogenase (NADP(+)) (Q31VZ5; by sequence model)
- Shigella dysenteriae serotype 1 (strain Sd197): aroE, Shikimate dehydrogenase (NADP(+)) (Q32B68; by sequence model); ydiB, Quinate/shikimate dehydrogenase (Q32GE1; by sequence model)
- Shigella flexneri: aroE, Shikimate dehydrogenase (NADP(+)) (Q83PZ3; by sequence model); ydiB, Quinate/shikimate dehydrogenase (Q83RA2; by sequence model)
- Shigella flexneri serotype 5b (strain 8401): aroE, Shikimate dehydrogenase (NADP(+)) (Q0T020; by sequence model); ydiB, Quinate/shikimate dehydrogenase (Q0T479; by sequence model)
- Shigella sonnei (strain Ss046): aroE, Shikimate dehydrogenase (NADP(+)) (Q3YWX7; by sequence model); ydiB, Quinate/shikimate dehydrogenase (Q3Z246; by sequence model)
- Shouchella clausii (strain KSM-K16) (Alkalihalobacillus clausii): aroE, Shikimate dehydrogenase (NADP(+)) (Q5WHI2; by sequence model)
- Sinorhizobium fredii (strain NBRC 101917 / NGR234): aroE, Shikimate dehydrogenase (NADP(+)) (C3MB73; by sequence model)
- Sinorhizobium medicae (strain WSM419) (Ensifer medicae): aroE, Shikimate dehydrogenase (NADP(+)) (A6UEF5; by sequence model)
- Sodalis glossinidius (strain morsitans): aroE, Shikimate dehydrogenase (NADP(+)) (Q2NQQ8; by sequence model)
- Sordaria macrospora (strain ATCC MYA-333 / DSM 997 / K(L3346) / K-hell): SMAC_02366, Pentafunctional AROM polypeptide (D1ZA70; by sequence model)
- Sphingopyxis alaskensis (strain DSM 13593 / LMG 18877 / RB2256) (Sphingomonas alaskensis): aroE, Shikimate dehydrogenase (NADP(+)) (Q1GP77; by sequence model)
- Staphylococcus aureus (strain COL): aroE, Shikimate dehydrogenase (NADP(+)) (Q5HFG5; by sequence model)
- Staphylococcus aureus (strain JH1): aroE, Shikimate dehydrogenase (NADP(+)) (A6U268; by sequence model)
- Staphylococcus aureus (strain JH9): aroE, Shikimate dehydrogenase (NADP(+)) (A5ITC3; by sequence model)
- Staphylococcus aureus (strain MRSA252): aroE, Shikimate dehydrogenase (NADP(+)) (Q6GGA5; by sequence model)
- Staphylococcus aureus (strain MSSA476): aroE, Shikimate dehydrogenase (NADP(+)) (Q6G8X2; by sequence model)
- Staphylococcus aureus (strain MW2): aroE, Shikimate dehydrogenase (NADP(+)) (Q8NWA1; by sequence model)
- Staphylococcus aureus (strain Mu3 / ATCC 700698): aroE, Shikimate dehydrogenase (NADP(+)) (A7X302; by sequence model)
- Staphylococcus aureus (strain Mu50 / ATCC 700699): aroE, Shikimate dehydrogenase (NADP(+)) (P63593; by sequence model)
- Staphylococcus aureus (strain N315): aroE, Shikimate dehydrogenase (NADP(+)) (P63594; by sequence model)
- Staphylococcus aureus (strain NCTC 8325 / PS 47): aroE, Shikimate dehydrogenase (NADP(+)) (Q2FXY1; by sequence model)
- Staphylococcus aureus (strain Newman): aroE, Shikimate dehydrogenase (NADP(+)) (A6QHD8; by sequence model)
- Staphylococcus aureus (strain USA300 / TCH1516): aroE, Shikimate dehydrogenase (NADP(+)) (A8Z4D5; by sequence model)
- Staphylococcus aureus (strain USA300): aroE, Shikimate dehydrogenase (NADP(+)) (Q2FGC8; by sequence model)
- Staphylococcus aureus (strain bovine RF122 / ET3-1): aroE, Shikimate dehydrogenase (NADP(+)) (Q2YT32; by sequence model)
- Staphylococcus carnosus (strain TM300): aroE, Shikimate dehydrogenase (NADP(+)) (B9DNI9; by sequence model)
- Staphylococcus epidermidis (strain ATCC 12228 / FDA PCI 1200): aroE, Shikimate dehydrogenase (NADP(+)) (Q8CP09; by sequence model)
- Staphylococcus haemolyticus (strain JCSC1435): aroE, Shikimate dehydrogenase (NADP(+)) (Q4L6U7; by sequence model)
- Staphylococcus saprophyticus subsp. saprophyticus (strain ATCC 15305 / DSM 20229 / NCIMB 8711 / NCTC 7292 / S-41): aroE, Shikimate dehydrogenase (NADP(+)) (Q49Y37; by sequence model)
- Stenotrophomonas maltophilia (strain K279a): aroE, Shikimate dehydrogenase (NADP(+)) (B2FMH7; by sequence model)
- Stenotrophomonas maltophilia (strain R551-3): aroE, Shikimate dehydrogenase (NADP(+)) (B4SMU6; by sequence model)
- Streptococcus equi subsp. zooepidemicus (strain H70): aroE, Shikimate dehydrogenase (NADP(+)) (C0MHD5; by sequence model)
- Streptococcus equi subsp. zooepidemicus (strain MGCS10565): aroE, Shikimate dehydrogenase (NADP(+)) (B4U4B1; by sequence model)
- Streptococcus gordonii (strain Challis / ATCC 35105 / BCRC 15272 / CH1 / DL1 / V288): aroE, Shikimate dehydrogenase (NADP(+)) (A8AXZ5; by sequence model)
- Streptococcus mutans serotype c (strain ATCC 700610 / UA159): aroE, Shikimate dehydrogenase (NADP(+)) (Q8DUW3; by sequence model)
- Streptococcus pneumoniae (strain 70585): aroE, Shikimate dehydrogenase (NADP(+)) (C1C7X7; by sequence model)
- Streptococcus pneumoniae (strain ATCC 700669 / Spain 23F-1): aroE, Shikimate dehydrogenase (NADP(+)) (B8ZKM5; by sequence model)
- Streptococcus pneumoniae (strain ATCC BAA-255 / R6): aroE, Shikimate dehydrogenase (NADP(+)) (P63596; by sequence model)
- Streptococcus pneumoniae (strain CGSP14): aroE, Shikimate dehydrogenase (NADP(+)) (B2IQJ4; by sequence model)
- Streptococcus pneumoniae (strain Hungary19A-6): aroE, Shikimate dehydrogenase (NADP(+)) (B1ICH7; by sequence model)
- Streptococcus pneumoniae (strain JJA): aroE, Shikimate dehydrogenase (NADP(+)) (C1CEW5; by sequence model)
- Streptococcus pneumoniae (strain P1031): aroE, Shikimate dehydrogenase (NADP(+)) (C1CL85; by sequence model)
- Streptococcus pneumoniae (strain Taiwan19F-14): aroE, Shikimate dehydrogenase (NADP(+)) (C1CQX9; by sequence model)
- Streptococcus pneumoniae serotype 19F (strain G54): aroE, Shikimate dehydrogenase (NADP(+)) (B5E5N4; by sequence model)
- Streptococcus pneumoniae serotype 2 (strain D39 / NCTC 7466): aroE, Shikimate dehydrogenase (NADP(+)) (Q04JX1; by sequence model)
- Streptococcus pneumoniae serotype 4 (strain ATCC BAA-334 / TIGR4): aroE, Shikimate dehydrogenase (NADP(+)) (P63595; by sequence model)
- Streptococcus pyogenes serotype M1: aroE, Shikimate dehydrogenase (NADP(+)) (P63597; by sequence model)
- Streptococcus pyogenes serotype M12 (strain MGAS2096): aroE, Shikimate dehydrogenase (NADP(+)) (Q1JAN3; by sequence model)
- Streptococcus pyogenes serotype M12 (strain MGAS9429): aroE, Shikimate dehydrogenase (NADP(+)) (Q1JKT5; by sequence model)
- Streptococcus pyogenes serotype M18 (strain MGAS8232): aroE, Shikimate dehydrogenase (NADP(+)) (Q8P031; by sequence model)
- Streptococcus pyogenes serotype M2 (strain MGAS10270): aroE, Shikimate dehydrogenase (NADP(+)) (Q1JFS6; by sequence model)
- Streptococcus pyogenes serotype M28 (strain MGAS6180): aroE, Shikimate dehydrogenase (NADP(+)) (Q48S56; by sequence model)
- Streptococcus pyogenes serotype M3 (strain ATCC BAA-595 / MGAS315): aroE, Shikimate dehydrogenase (NADP(+)) (P0CZ76; by sequence model)
- Streptococcus pyogenes serotype M3 (strain SSI-1): aroE, Shikimate dehydrogenase (NADP(+)) (P0CZ77; by sequence model)
- Streptococcus pyogenes serotype M4 (strain MGAS10750): aroE, Shikimate dehydrogenase (NADP(+)) (Q1J5M4; by sequence model)
- Streptococcus pyogenes serotype M49 (strain NZ131): aroE, Shikimate dehydrogenase (NADP(+)) (B5XMF0; by sequence model)
- Streptococcus pyogenes serotype M6 (strain ATCC BAA-946 / MGAS10394): aroE, Shikimate dehydrogenase (NADP(+)) (Q5XAV7; by sequence model)
- Streptococcus sanguinis (strain SK36): aroE, Shikimate dehydrogenase (NADP(+)) (A3CNV8; by sequence model)
- Streptococcus suis (strain 05ZYH33): aroE, Shikimate dehydrogenase (NADP(+)) (A4VVS8; by sequence model)
- Streptococcus suis (strain 98HAH33): aroE, Shikimate dehydrogenase (NADP(+)) (A4W235; by sequence model)
- Streptococcus thermophilus (strain ATCC BAA-491 / LMD-9): aroE, Shikimate dehydrogenase (NADP(+)) (Q03LH5; by sequence model)
- Streptococcus uberis (strain ATCC BAA-854 / 0140J): aroE, Shikimate dehydrogenase (NADP(+)) (B9DV19; by sequence model)
- Streptomyces avermitilis (strain ATCC 31267 / DSM 46492 / JCM 5070 / NBRC 14893 / NCIMB 12804 / NRRL 8165 / MA-4680): aroE, Shikimate dehydrogenase (NADP(+)) (Q82M83; by sequence model)
- Stutzerimonas stutzeri (strain A1501) (Pseudomonas stutzeri): aroE, Shikimate dehydrogenase (NADP(+)) (A4VFI4; by sequence model)
- Sulfolobus acidocaldarius (strain ATCC 33909 / DSM 639 / JCM 8929 / NBRC 15157 / NCIMB 11770): aroE, Shikimate dehydrogenase (NADP(+)) (Q4JC75; by sequence model)
- Sulfurisphaera tokodaii (strain DSM 16993 / JCM 10545 / NBRC 100140 / 7) (Sulfolobus tokodaii): aroE, Shikimate dehydrogenase (Q96Y95)
- Symbiobacterium thermophilum (strain DSM 24528 / JCM 14929 / IAM 14863 / T): aroE, Shikimate dehydrogenase (NADP(+)) (Q67N06; by sequence model)
- Synechococcus sp. (strain JA-2-3B'a(2-13)) (Cyanobacteria bacterium Yellowstone B-Prime): aroE, Shikimate dehydrogenase (NADP(+)) (Q2JMQ3; by sequence model)
- Synechococcus sp. (strain JA-3-3Ab) (Cyanobacteria bacterium Yellowstone A-Prime): aroE, Shikimate dehydrogenase (NADP(+)) (Q2JRC6; by sequence model)
- Synechocystis sp. (strain ATCC 27184 / PCC 6803 / Kazusa): aroE, Shikimate dehydrogenase (NADP(+)) (P74591; by sequence model)
- Syntrophobacter fumaroxidans (strain DSM 10017 / MPOB): aroE, Shikimate dehydrogenase (NADP(+)) (A0LLU7; by sequence model)
- Syntrophomonas wolfei subsp. wolfei (strain DSM 2245B / Goettingen): aroE, Shikimate dehydrogenase (NADP(+)) (Q0AZJ6; by sequence model)
- Talaromyces marneffei (strain ATCC 18224 / CBS 334.59 / QM 7333) (Penicillium marneffei): aroM-2, Pentafunctional AROM polypeptide 2 (B6QCA7; by sequence model); aroM-1, Pentafunctional AROM polypeptide 1 (B6QWH9; by sequence model)
- Talaromyces stipitatus (strain ATCC 10500 / CBS 375.48 / QM 6759 / NRRL 1006) (Penicillium stipitatum): aroM, Pentafunctional AROM polypeptide (B8M0U4; by sequence model)
- Thanatephorus cucumeris (Black scurf of potato) (Rhizoctonia solani): Pentafunctional AROM polypeptide (Q8J294; by sequence model)
- Thermococcus kodakarensis (strain ATCC BAA-918 / JCM 12380 / KOD1) (Pyrococcus kodakaraensis (strain KOD1)): aroE, Shikimate dehydrogenase (NADP(+)) (Q5JFT1; by sequence model)
- Thermodesulfovibrio yellowstonii (strain ATCC 51303 / DSM 11347 / YP87): aroE, Shikimate dehydrogenase (NADP(+)) (B5YJ55; by sequence model)
- Thermoplasma acidophilum (strain ATCC 25905 / DSM 1728 / JCM 9062 / NBRC 15155 / AMRC-C165): aroE, Shikimate dehydrogenase (NADP(+)) (Q9HLE4; by sequence model)
- Thermoplasma volcanium (strain ATCC 51530 / DSM 4299 / JCM 9571 / NBRC 15438 / GSS1): aroE, Shikimate dehydrogenase (NADP(+)) (Q978S5; by sequence model)
- Thermosynechococcus vestitus (strain NIES-2133 / IAM M-273 / BP-1): aroE, Shikimate dehydrogenase (NADP(+)) (Q8DLA6; by sequence model)
- Thermotoga maritima (strain ATCC 43589 / DSM 3109 / JCM 10099 / NBRC 100826 / MSB8): aroE, Shikimate dehydrogenase (NADP(+)) (Q9WYI1; by sequence model)
- Thermotoga neapolitana (strain ATCC 49049 / DSM 4359 / NBRC 107923 / NS-E): aroE, Shikimate dehydrogenase (B9KBV5)
- Thermotoga petrophila (strain ATCC BAA-488 / DSM 13995 / JCM 10881 / RKU-1): aroE, Shikimate dehydrogenase (A5IK72)
- Thermotoga sp. (strain RQ2): aroE, Shikimate dehydrogenase (B1L9E4)
- Thermus thermophilus (strain ATCC 27634 / DSM 579 / HB8): aroE, Shikimate dehydrogenase (NADP(+)) (Q5SJF8; by sequence model)
- Thermus thermophilus (strain ATCC BAA-163 / DSM 7039 / HB27): aroE, Shikimate dehydrogenase (NADP(+)) (Q72JT0; by sequence model)
- Thioalkalivibrio sulfidiphilus (strain HL-EbGR7): aroE, Shikimate dehydrogenase (NADP(+)) (B8GTG2; by sequence model)
- Thiobacillus denitrificans (strain ATCC 25259 / T1): aroE, Shikimate dehydrogenase (NADP(+)) (Q3SFZ9; by sequence model)
- Tolumonas auensis (strain DSM 9187 / NBRC 110442 / TA 4): aroE, Shikimate dehydrogenase (NADP(+)) (C4L7Z1; by sequence model)
- Trichormus variabilis (strain ATCC 29413 / PCC 7937) (Anabaena variabilis): aroE, Shikimate dehydrogenase (NADP(+)) (Q3M8H2; by sequence model)
- Uncinocarpus reesii (strain UAMH 1704) (Gymnoascus siglerae): UREG_07217, Pentafunctional AROM polypeptide (C4JYG6; by sequence model)
- Verminephrobacter eiseniae (strain EF01-2): aroE, Shikimate dehydrogenase (NADP(+)) (A1WJY8; by sequence model)
- Verticillium alfalfae (strain VaMs.102 / ATCC MYA-4576 / FGSC 10136) (Verticillium wilt of alfalfa) (Verticillium albo-atrum): VDBG_03429, Pentafunctional AROM polypeptide (C9SE96; by sequence model)
- Vesicomyosocius okutanii subsp. Calyptogena okutanii (strain HA): aroE, Shikimate dehydrogenase (NADP(+)) (A5CWY3; by sequence model)
- Vibrio atlanticus (strain LGP32) (Vibrio splendidus (strain Mel32)): aroE, Shikimate dehydrogenase (NADP(+)) (B7VMW2; by sequence model)
- Vibrio campbellii (strain ATCC BAA-1116): aroE, Shikimate dehydrogenase (NADP(+)) (A7N127; by sequence model)
- Vibrio cholerae serotype O1 (strain ATCC 39315 / El Tor Inaba N16961): aroE, Shikimate dehydrogenase (NADP(+)) (Q9KVT3; by sequence model)
- Vibrio cholerae serotype O1 (strain ATCC 39541 / Classical Ogawa 395 / O395): aroE, Shikimate dehydrogenase (NADP(+)) (A5F4C3; by sequence model)
- Vibrio cholerae serotype O1 (strain M66-2): aroE, Shikimate dehydrogenase (NADP(+)) (C3LPC9; by sequence model)
- Vibrio parahaemolyticus serotype O3:K6 (strain RIMD 2210633): aroE, Shikimate dehydrogenase (NADP(+)) (Q87KE4; by sequence model)
- Vibrio vulnificus (strain CMCP6): aroE, Shikimate dehydrogenase (NADP(+)) (Q8DDD4; by sequence model)
- Vibrio vulnificus (strain YJ016): aroE, Shikimate dehydrogenase (NADP(+)) (Q7MGL5; by sequence model)
- Xanthomonas campestris pv. campestris (strain 8004): aroE, Shikimate dehydrogenase (NADP(+)) (Q4UPE3; by sequence model)
- Xanthomonas campestris pv. campestris (strain ATCC 33913 / DSM 3586 / NCPPB 528 / LMG 568 / P 25): aroE, Shikimate dehydrogenase (NADP(+)) (Q8P3W6; by sequence model)
- Xanthomonas campestris pv. campestris (strain B100): aroE, Shikimate dehydrogenase (NADP(+)) (B0RXX4; by sequence model)
- Xanthomonas citri pv. citri (strain 306): aroE, Shikimate dehydrogenase (NADP(+)) (Q8PFE9; by sequence model)
- Xanthomonas euvesicatoria pv. vesicatoria (strain 85-10) (Xanthomonas campestris pv. vesicatoria): aroE, Shikimate dehydrogenase (NADP(+)) (Q3BN06; by sequence model)
- Xanthomonas oryzae pv. oryzae (strain MAFF 311018): aroE, Shikimate dehydrogenase (NADP(+)) (Q2P8K0; by sequence model)
- Xylella fastidiosa (strain 9a5c): aroE, Shikimate dehydrogenase (NADP(+)) (Q9PFN3; by sequence model)
- Xylella fastidiosa (strain M12): aroE, Shikimate dehydrogenase (NADP(+)) (B0U410; by sequence model)
- Xylella fastidiosa (strain M23): aroE, Shikimate dehydrogenase (NADP(+)) (B2I7C8; by sequence model)
- Xylella fastidiosa (strain Temecula1 / ATCC 700964): aroE, Shikimate dehydrogenase (NADP(+)) (Q87BC5; by sequence model)
- Yarrowia lipolytica (strain CLIB 122 / E 150) (Yeast) (Candida lipolytica): ARO1, Pentafunctional AROM polypeptide (Q6C1X5; by sequence model)
- Yersinia enterocolitica serotype O:8 / biotype 1B (strain NCTC 13174 / 8081): aroE, Shikimate dehydrogenase (NADP(+)) (A1JRY4; by sequence model)
- Yersinia pestis: aroE, Shikimate dehydrogenase (NADP(+)) (Q8ZJ74; by sequence model)
- Yersinia pestis (strain Pestoides F): aroE, Shikimate dehydrogenase (NADP(+)) (A4TH28; by sequence model)
- Yersinia pestis bv. Antiqua (strain Angola): aroE, Shikimate dehydrogenase (NADP(+)) (A9R934; by sequence model)
- Yersinia pestis bv. Antiqua (strain Antiqua): aroE, Shikimate dehydrogenase (NADP(+)) (Q1C2Y4; by sequence model)
- Yersinia pestis bv. Antiqua (strain Nepal516): aroE, Shikimate dehydrogenase (NADP(+)) (Q1CCY1; by sequence model)
- Yersinia pseudotuberculosis serotype I (strain IP32953): aroE, Shikimate dehydrogenase (NADP(+)) (Q664V9; by sequence model)
- Yersinia pseudotuberculosis serotype IB (strain PB1/+): aroE, Shikimate dehydrogenase (NADP(+)) (B2K4Z9; by sequence model)
- Yersinia pseudotuberculosis serotype O:1b (strain IP 31758): aroE, Shikimate dehydrogenase (NADP(+)) (A7FNJ7; by sequence model)
- Yersinia pseudotuberculosis serotype O:3 (strain YPIII): aroE, Shikimate dehydrogenase (NADP(+)) (B1JJI3; by sequence model)
- Zygosaccharomyces rouxii (Yeast) (Saccharomyces rouxii): ARO1, Pentafunctional AROM polypeptide (C5DVG6; by sequence model)

Literature: PMID:15596430, PMID:15735308, PMID:16784230, PMID:19917104, PMID:12837789, PMID:12624088, PMID:12637497, PMID:17178095, PMID:17649975
